Pathway figure: Expression of key genes in the saikosaponin biosynthesis pathway in B
Paper: Suitable concentrations of brassinolide application enhances growth performance and saikosaponin biosynthesis by transcriptional activation of triterpenoid pathway genes in Bupleurum chinense DC. Shengwei Zhou, et al. Front Plant Sci. 2025;16(NA). PMC11994733, F6
Automatic matches of the figure's words to Homo sapiens gene names (unchecked): LBR, KLHL27, BAS, BRS3

Caption: (A) Expression of key genes in the saikosaponin biosynthesis pathway in B. chinense after 12 days treatment. (B) Heat map of the relative amounts of triterpenoid saponins in B. chinense
